Pathway figure: Integration of Metabolomic and Proteomic Phenotypes
Paper: Integration of Metabolomic and Proteomic Phenotypes. Stefanie Wienkoop, et al. Mol Cell Proteomics. 2008 Sep;7(9):1725-1736. PMC2556022, F5

Caption: Proposed interaction of biochemical modules as a response to cold/heat. A cold-induced increase in ATGRP7 and a down-regulation at moderate heat correlates with the increase/decrease of the metabolite markers proline and glutamine (see also supplemental Tables S1 and S2), whereas the raffinose and galactinol of RFO show increase in both temperature treatments, 4 °C and 32 °C. This effect is also observed in the starch-deficient mutant thereby indicating that starch deficiency and resulting changes in starch mobilization and raffinose/galactinol synthesis are not necessarily linked in response to temperature stress and ATGPP7 as long as the sucrose synthesis pathway is functioning. However, these observations have to be investigated in further detail, also according to a recent discussion on plant temperature stress and metabolic effects by Guy et al. (). A clear correlation of sucrose with RFO is not observed. Here, other methods like conditional correlation analysis are planned in future. In summary, the parallel investigation of the starch-deficient mutant and the corresponding WT and the identification of correlative metabolite-protein biomarkers uncover the separation of starch storage/mobilization and other metabolic processes such as the raffinose/galactinol pathway, proline/glutamine pathways, and cold temperature compensation mechanisms driven by circadian output genes like the RNA-binding protein At2g21660 (ATGRP7).
